cytochrome P450 monooxygenase
KEGG ortholog K15470
Symbol: rhiH

Functional classification:
  KEGG Orthology (KO) > Brite Hierarchies > Protein families: metabolism > Polyketide biosynthesis proteins
  Polyketide biosynthesis proteins > Polyketide tailoring proteins > Oxygenase

References:
  Partida-Martinez LP and Hertweck C. A gene cluster encoding rhizoxin biosynthesis in "Burkholderia rhizoxina", the bacterial endosymbiont of the fungus Rhizopus microsporus. Chembiochem 8:41-5 (2007) doi:10.1002/cbic.200600393
  Brendel N et al. A cryptic PKS-NRPS gene locus in the plant commensal Pseudomonas fluorescens Pf-5 codes for the biosynthesis of an antimitotic rhizoxin complex. Org Biomol Chem 5:2211-3 (2007) doi:10.1039/b707762a
